1-(6-hydroxymethylinositol)-2-O-methyl-3-O-octadecyl-sn-glycerocarbonate
Rattus norvegicus, Comparative Toxicogenomics Database, MeSH C577331

Effects on cell and tissue processes:
- 1-(6-hydroxymethylinositol)-2-O-methyl-3-O-octadecyl-sn-glycerocarbonate results in decreased cell population proliferation, in Neuroglia, Cell Line, Transformed (PMID 20578043)
